Lynestrenol
KEGG compound C13037

## Properties
Formula: C20H28O
Exact mass: 284.2140
Mol weight: 284.43

## Classification
Lipids > ST  Sterol lipids > ST02 Steroids > ST0203 C21 steroids (gluco/mineralocorticoids, progestogins) and derivatives

## Comment
Same as: D01580

## Cross-references
CAS: 52-76-6
PubChem: 583426
ChEBI: 31790
LIPIDMAPS: LMST02030127
J-GLOBAL: J4.134C
